Top-ranked enriched canonical pathway identified using IPA, the T-cell receptor signaling pathway
RNA-seq Transcriptional Profiling of Peripheral Blood Leukocytes from Cattle Infected with Mycobacterium bovis. Kirsten E. McLoughlin, et al. Front Immunol. 2014;5:396. PMC4143615, F2

The top-ranked enriched canonical pathway identified using IPA, the T-cell receptor signaling pathway. Red shading indicates increased expression in M. bovis-infected animals relative to the non-infected control group. Green shading indicates decreased expression in M. bovis-infected animals relative to the non-infected control group.

Automatic matches of the figure's words to Homo sapiens gene names (unchecked): TEC, FYN, ZAP70, SHB, LCK, GRB2, CBL, CSK, LAT, ITK, GRP, CRAT, PTPN7, ELK1
